Drug: Mezlocillin sodium (JAN)
KEGG drug D02221
Also called: Mezlocillin sodium monohydrate; Mezlin (TN)

Properties
* Formula: C21H24N5O8S2. Na. H2O
* Exact mass: 579.1070
* Mol weight: 579.58

Efficacy
* Antibacterial, Cell wall biosynthesis inhibitor

Targets
* penicillin binding protein

Pathways of the targets
* Peptidoglycan biosynthesis (ko00550)

Interactions
* Drug interaction

Class
* Antibacterial
* DG01710  beta-Lactam antibiotic
* DG01713  Penicillin skeleton group
* DG01480  Penicillin
* DG01780  Extended spectrum penicillin

Classification
* Anatomical Therapeutic Chemical (ATC) classification > J ANTIINFECTIVES FOR SYSTEMIC USE > J01 ANTIBACTERIALS FOR SYSTEMIC USE > J01C BETA-LACTAM ANTIBACTERIALS, PENICILLINS > J01CA Penicillins with extended spectrum > J01CA10 Mezlocillin
* Drug groups > Antibacterial > DG01710  beta-Lactam antibiotic > DG01713  Penicillin skeleton group > DG01480  Penicillin > DG00525  Mezlocillin
* Drug groups > Antibacterial > DG01780  Extended spectrum penicillin > DG00525  Mezlocillin
* Antimicrobials > Antibacterials > Cell wall biosynthesis inhibitor, beta-lactam > Extended spectrum penicillin

Comment
* ATC code: J01CA10
* Chemical structure group: DG00525

Cross-references
* CAS: 80495-46-1
* PubChem: 7849280
* LigandBox: D02221
